Caption: Signaling pathway of NO-induced SMC relaxation in mouse small airways. Agonists, such as 5-HT, stimulate airway contraction by binding to their specific G protein–coupled membrane receptors (5-HT2R) to stimulate the dissociation of their α subunit (Gqα). This Gqα activates phospholipase C β (PLCβ) to synthesize IP3 that, in turn, activates SR IP3Rs to release Ca2+ from the SR. The resulting high [Ca2+]i inactivates the IP3R, and the Ca2+ is pumped back into the SR by the SR/ER Ca2+ ATPase (SERCA), resulting in a decrease in [Ca2+]i and reactivation of IP3R. The cyclic release from and reuptake of Ca2+ into the SR results in Ca2+ oscillations. Ca2+ activates, via calmodulin, myosin light chain (MLC) kinase (MLCK) to phosphorylate myosin (MLC-P) and initiate SMC contraction. The simultaneous inactivation of MLC phosphatase (MLCP) by agonists, i.e., via Rho kinase (ROK), enhances MLC phosphorylation and SMC contraction. The relative activities of MLCK and MLCP determine the contractile state of the SMC. NO induces airway relaxation by the activation of sGC to synthesize cGMP from GTP. ODQ specifically inhibits sGC activity. The elevation of cGMP activates PKG, which inhibits the IP3R, resulting in a lowering of the frequency of Ca2+ oscillations, deactivation of MLCK, and airway relaxation. The cGMP analogue Rp-8-pCPT-cGMPS specifically inhibits PKG activity. In addition, cGMP activates PDE-5 to convert cGMP to inactive GMP. ZAP inhibits PDE-5 to maintain high cGMP concentrations.
Paper: Nitric oxide induces airway smooth muscle cell relaxation by decreasing the frequency of agonist-induced Ca2+ oscillations. Jose F. Perez-Zoghbi, et al. J Gen Physiol. 2010 Mar;135(3):247-259. PMC2828908, F8
Pathway figure: Signaling pathway of NO-induced SMC relaxation in mouse small airways
